Pathway figure: Expression analysis of candidate genes in S. nux-vomica (strychnine producer) and Strychnos sp. (diaboline producer)
Paper: Biosynthesis of strychnine. Benke Hong, et al. Nature. 2022;607(7919):617-622. PMC9300463, F2
Automatic matches of the figure's words to Homo sapiens gene names (unchecked): MAX, SPNS2, SPNS1

Caption: Both strychnine and diaboline are derived from the same biosynthetic intermediate, the Wieland–Gumlich aldehyde. a, Expression profiles of identified genes in S. nux-vomica. The expression of each identified gene is represented as the FPKM of S. nux-vomica transcriptomes. Sample sets 1 and 2 represent two biological replicates. b, Co-expression analysis using SnvGO as bait in S. nux-vomica. The circle of dots represents genes co-expressed with SnvGO (Pearson’s r ≥ 0.95; 470 genes in total). c, S. nux-vomica and Strychnos sp. share a common pathway from geissoszhizine 1 to Wieland–Gumlich aldehyde 6. d, Co-expression analysis in Strychnos sp. SpGO, SpNS1, SpNS2, SpNO and SpWS were used as baits. The circle depicts genes co-expressed with all the baits (r > 0.6; 3,999 genes in total). Enlarged and annotated dots in (b and d) represent genes tested in N. benthamiana.
